# Submandibular gland
Organism: Homo sapiens
Source: UniProt tissue, tissue

Members (5):
1. BPIFA2, CST2, CST3, OPRPN, PRR4